Btg1 (MGI:MGI:88215)
Organism: Mus musculus
Type: Gene Ontology causal activity model

Annotated activities:
- Btg1 acts causally upstream of or within protein methylation [direct assay: PMID 8663146]
- Btg1 acts causally upstream of or within negative regulation of cell population proliferation [direct assay, sequence orthology: GO_REF:0000008, PMID 14734530]
- Btg1 acts causally upstream of or within positive regulation of myoblast differentiation [sequence orthology: GO_REF:0000008]
- Btg1 has protein binding [physical interaction: PMID 8663146]
Other statements:
- Btg1 (located in cytoplasm) [sequence orthology: GO_REF:0000008]
- Btg1 (located in nucleus) [sequence orthology: GO_REF:0000008]